Organism: Lactobacillus johnsonii (strain CNCM I-12250 / La1 / NCC 533)

Sub-pathway: L-asparagine from L-aspartate (ammonia route)
Step 1 of 1: Aspartate--ammonia ligase, gene asnA (LJ_0511), UniProt P61190, EC 6.3.1.1
  L-aspartate + NH4(+) + ATP = L-asparagine + AMP + diphosphate + H(+) [RHEA:11372]
  Location: Cytoplasm
  Evidence for the pathway: by sequence model

Pathway: L-asparagine biosynthesis (amino-acid biosynthesis) in Lactobacillus johnsonii (strain CNCM I-12250 / La1 / NCC 533).
